Receptor: LRP12
Organism: Homo sapiens
Protein name: Low-density lipoprotein receptor-related protein 12

Ligands in cell-cell communication lists:
- SIGLEC7 (Sialic acid-binding Ig-like lectin 7): listed by Cellinker (via LIANA), NicheNet v2